Organism: Homo sapiens

Regulation collected from pathway and interaction resources:
1. FOXP3 (Forkhead box protein P3) regulates transcription of [this gene product] [HTRIdb; PMID 20554955]
2. SP1 (Transcription factor Sp1) induces transcription of [this gene product] [HTRI, HTRIdb, DoRothEA confidence D; PMID 19116449]
3. SP3 (Transcription factor Sp3) induces transcription of [this gene product] [HTRI, HTRIdb, DoRothEA confidence D; PMID 19116449]

Intercellular roles and location: intracellular

Target: DLEC1
Identifier: Q9Y238
Protein name: Deleted in lung and esophageal cancer protein 1